A compound

[Properties]
Formula: C15H22O9
Exact mass: 346.1264
Mol weight: 346.33

[Classification]
Lipids > PR  Prenol lipids > PR01 Isoprenoids > PR0102 C10 isoprenoids (monoterpenes) > PR010207 Iridoid, 10-alkyliridoid and secoiridoid monoterpenoids
Phytochemical compounds > Terpenoids > Monoterpenoids (C10) > Iridoids
Glycosides > O-glycosides > Iridoid glycosides

Name of this compound: Deutzioside
KEGG compound C11671

[Cross-references]
PubChem: 13836
ChEBI: 4458
LIPIDMAPS: LMPR0102070036
NIKKAJI: J16.454B
